NDC1 (SGD:S000004493)
GO-CAM causal activity model. Organism: Saccharomyces cerevisiae S288C.

Annotated activities:
- NDC1 acts in spindle pole body duplication [mutant phenotype: PMID 8349727]
- NDC1 acts in nuclear pore organization [mutant phenotype: PMID 15075274]
- NDC1 has structural constituent of nuclear pore [genetic interaction: PMID 16682526]
Other statements:
- NDC1 (located in nuclear envelope) [direct assay: PMID 20498018]
- NDC1 (located in spindle pole body) [direct assay: PMID 9864355]
- NDC1 (part of nuclear pore transmembrane ring) [direct assay: PMID 19414609]
- NDC1 (part of nuclear pore) [direct assay: PMID 9864355]